Possible modulation of CBF by pharmacologic agents in COPD
Airway Epithelial Cell Cilia and Obstructive Lung Disease. Asma Yaghi, et al. Cells. 2016 Dec;5(4):40. PMC5187524, Figure 8

Possible modulation of CBF by pharmacologic agents in COPD. Representative schemes of the possible sites of action of the pharmacologic agents tested on nasal cilia obtained from Control, At Risk, and COPD subjects. Information presented here is derived from the review of signaling pathways involved in mammalian ciliary beating [], and references in our COPD paper [] and in this review. Beta agonists cause an immediate cAMP-dependent increase in CBF, followed by a cAMP-dependent increase in intracellular calcium, which in turn increases CBF. Salmeterol (1 µM), a beta-adrenergic agonist, increases CBF in a cAMP-dependent manner via beta two receptors (G-alpha-s coupled R) expressed at the apical membranes of epithelial cells—i.e., acts via increased cAMP, PKA activation, and increased CBF due to phosphorylation of axonemal proteins. Tiotropium Bromide (5 µM) results in muscarinic AchR inhibition (i.e., inhibits muscarinic M3 receptors on parasympathetic postganglionic effector cell junctions) and plays a role in increased intracellular calcium leading to increased CBF; also, increased intracellular calcium activates NOS leading to increased cGMP and increased cGMP-dependent protein kinase and increased CBF. The effect is on a G-alpha-q coupled R and IP3 release which leads to increased calcium influx. Licofelone (10 µM), a dual inhibitor of cyclooxygenase and 5-lipoxygenase pathways—i.e., inhibits 5-LO LTs (LTB4, C4 and D4), prostaglandins, and thromboxanes. Inhibition of both pathways leads to a shift into the metabolism of AA to CYP metabolites (EETs and 20-HETE) which activate influx of calcium into the cell and increased CBF. PKA and PKG activation are also possible. Luteolin (100 µM) inhibits activity of metalloproteinases MMP-2 and MMP-9. MMPs are not expressed in normal healthy tissues but in diseased tissues that are inflamed or undergoing remodeling and repair and MMPs may be compartmentalized in close proximity to the cell surface—i.e., soluble and cell surface forms. YM976 (100 nM) inhibits PDE4 (PDEIV) resulting in increased cAMP and PKA activation and increased CBF. HNP-1 (6 µM), human neutrophil protein-1 inhibits serpins and also acts as an endogenous antimicrobial agent. Note that increased intracellular calcium leads to activation of ca-dependent cyclases (AC1, 3 and 8) which increase cAMP and lead to increased CBF. In summary, whether the agent modulates a receptor (adrenergic/cholinergic), an enzyme (5-LO, COX, PDE4, serpins), or structural components (MMPs soluble and cell surface forms)—i.e., different mechanisms of action—the final outcome is an increased CBF. From the literature, we know that the main second messengers following receptor stimulation are cAMP and calcium and the final step in increased CBF is phosphorylation of axonemal proteins, suggesting a common signaling pathway among all the agents tested. Further investigation of the intracellular signaling pathways is needed. R: receptor; IP3: inositol tris-phosphate; P450: cytochrome P450; 5-LO: 5-lipoxynase; COX: cyclooxygenase; EETs and 20-HETE cytochrome P450 metabolites that result in increased calcium influx into the cell; PDEIV, phosphodiesterase type 4; cAMP, cyclic adenosine monophosphate; cGMP, cyclic guanosine monophosphate; NOS, nitric oxide synthase; PKA, protein kinase A; PKG, cGMP-dependent protein kinase; sAC, soluble adenylyl cyclase; tmACs, transmembrane adenylyl cyclases; Serpins, serine protease inhibitors.
